Relations of Homo sapiens SOX1-OT in Comparative Toxicogenomics Database, through Pathway Commons

SOX1-OT is affected by aflatoxin B1 [PMID 30157460]; benzo[a]pyrene [PMID 30157460]; herbicide [PMID 28711546]; perfluorooctanoic acid [PMID 36326898].